# Dystrophin associated complex DPC (Dmd, Dtnb), brain-derived

Organism: Rattus norvegicus
Source: CORUM
Cell line: brain neurons
Purification: coimmunoprecipitation
Reference: PMID 10545507

The authors demonstrate that beta-dystrobrevin is part of a neuronal DPC-like complex and suggest that it may be involved in the compound phenotype of cognitive dysfunction in DMD patients.

Subunits (2):
- Dmd (dystrophin): Dystrophin
- Dtnb (dystrobrevin, beta): Dystrobrevin beta

Functions: synaptic transmission; cell-cell junction assembly
Disease: Dmd is involved in DUCHENNE muscular dystrophy (DMD).
